MNXR175137: xenobiotic-transporting ATPase

Reaction: H(+) (MNXM1) [side 1] + ADP (MNXM40333) [side 1] + Fortimicin KL1 (MNXM53826) [side 2] + phosphate (MNXM9) [side 1] = ATP (MNXM3) [side 1] + Fortimicin KL1 (MNXM53826) [side 1] + H2O (WATER) [side 1]
Mass and charge balanced. Transport between compartments.
Compounds:
- H(+) (MNXM1; mnx:PROTON), H, charge 1, SMILES [H+]
- ADP (MNXM40333; chebi:456216), C10H12N5O10P2, charge -3, SMILES NC1=NC=NC2=C1N=CN2[C@@H]1O[C@H](COP(=O)([O-])OP(=O)([O-])[O-])[C@@H](O)[C@H]1O
- Fortimicin KL1 (MNXM53826; chebi:81424), C13H28N4O7, charge 0, SMILES CN[C@H]1[C@H](O)[C@@H](O)[C@H](N)[C@@H](O[C@H]2O[C@H](CN)[C@@H](O)[C@H](O)[C@H]2N)[C@@H]1O
- phosphate (MNXM9; chebi:43474), HO4P, charge -2, SMILES [H]OP(=O)([O-])[O-]
- ATP (MNXM3; chebi:30616), C10H12N5O13P3, charge -4, SMILES NC1=NC=NC2=C1N=CN2[C@@H]1O[C@H](COP(=O)([O-])OP(=O)([O-])OP(=O)([O-])[O-])[C@@H](O)[C@H]1O
- H2O (WATER; mnx:WATER), H2O, charge 0, SMILES [H]O[H]
EC numbers: 3.6.3.44 (Transferred entry: 7.6.2.2)

The same reaction in each source database:
- ModelSEED rxn18835 (xenobiotic-transporting ATPase; 3.6.3.44-RXN.ce.metaexp.CPD-14219_CPD-14219; ATP phosphohydrolase (steroid-exporting); ATP phosphohydrolase (xenobiotic-exporting); MDR protein; P-glycoprotein; PDR protein; multidrug-resistance protein; pleiotropic-drug-resistance protein; steroid-transporting ATPase): H2O [inside] + ATP [inside] + Fortimicin KL1 [inside] = ADP [inside] + Phosphate [inside] + H+ [inside] + Fortimicin KL1 [outside]
